GID8
Organism: Homo sapiens
Identifier: Q9NWU2
Protein name: Glucose-induced degradation protein 8 homolog

Regulation collected from pathway and interaction resources:
- FOXP3 (Forkhead box protein P3) regulates transcription of GID8 [HTRIdb; PMID 20554955]
- Binding partners, no direction known: ARMC8 [HINT, HuRI, IntAct; PMID 33905682, 33961781, 36621627, 32296183]; GID8 [BioGRID, HINT; PMID 29067546, 17467196, 36621627]; RANBP9 [HINT, Lit-BM-17; PMID 12559565, 17467196, 33905682, 33961781, 35271311, 36621627, 27173435]; RMND5A [HINT, HuRI, IntAct; PMID 17467196, 33961781, 32296183]

Intercellular roles and location: intracellular